Relations of Homo sapiens LBHD2 in Comparative Toxicogenomics Database, through Pathway Commons

LBHD2 is affected by Aflatoxin B2 alpha [PMID 30157460]; S-(1,2-dichlorovinyl)-L-cysteine [PMID 35811015]; benzo[a]pyrene [PMID 30157460]; benzo[e]pyrene [PMID 30157460]; lipopolysaccharide [PMID 35811015]; methapyrilene [PMID 30157460].